Organism: Homo sapiens

Regulation collected from pathway and interaction resources:
AR (Androgen receptor) regulates transcription of [this gene product] [HTRIdb; PMID 20610535]
FOXP3 (Forkhead box protein P3) regulates transcription of [this gene product] [HTRIdb; PMID 20554955]
REST (RE1-silencing transcription factor) represses transcription of [this gene product] [ENCODE-proximal, Pavlidis2021, ReMap, DoRothEA confidence D; PMID 24291638]
Binding partners, no direction known: ARNT [HINT, HPRD, SPIKE; PMID 14701734, 27472814]; ARNT2 [BioGRID, HPRD; PMID 24465693, 14701734]; BMAL1 [HPRD, SPIKE; PMID 14701734]

Intercellular roles and location: intracellular

Target: NPAS4
Identifier: Q8IUM7
Protein name: Neuronal PAS domain-containing protein 4